ethanol degradation I

Organism: Arabidopsis thaliana
Source: AraCyc 15.0

Steps:
1. ethanol + NAD+ <=> acetaldehyde + NADH + H+ (EC 1.1.1.1; ALCOHOL-DEHYDROG-RXN)
   enzyme: alcohol dehydrogenase, encoded by ADH (AT1G77120.1); evidence: experimental, PMID 2277648
2. NAD+ + coenzyme A + acetaldehyde => H+ + NADH + acetyl-CoA (EC 1.2.1.10; ACETALD-DEHYDROG-RXN)
   no enzyme is linked to this step in the database

Genes (10): ADH1, HOT5, AT5G24760, AT5G42250, AT4G22110, AT1G64710, AT1G22430, AT1G32780, AT1G22440, SAG13

Identifier: ETOH-ACETYLCOA-ANA-PWY
Synonyms: acetyl-CoA biosynthesis (from alcohol)
Pathway class: Ethanol Degradation
Evidence: author statement
References: PMID 12000680, 12857811

Summary:
Notes on this pathway in Arabidopsis,:

The existence of this pathway remains uncertain. Organisms can use ethanol as a carbon source. Ethanol is oxidized to acetate through acetaldehyde by alcohol dehydrogenase (ADH) and acetaldehyde dehydrogenase (ALDH) [PMID 15215500]. From our literature searches, it is unclear whether acetaldehyde is converted into acetate, acetyl-CoA, both or neither, and we have failed to find reports of enzymes able to catalyze those activities in Arabidopsis, therefore, until additional evidence becomes available, this pathway will remain 'computational'. Note that both ethanol and acetaldehyde have deleterious effects on Arabidopsis growth [PMID 15215500, 15215505].
